SRL1 (SGD:S000005773)
GO-CAM causal activity model. Organism: Saccharomyces cerevisiae S288C.

Annotated activities:
- SRL1 acts in nucleobase-containing compound metabolic process [mutant phenotype: PMID 9744871]
- SRL1 has no recorded molecular function [no data found: GO_REF:0000015]
- SRL1 acts in fungal-type cell wall organization [mutant phenotype: PMID 15972461]
Other statements:
- SRL1 (located in cell periphery) [high throughput direct assay: PMID 26928762]
- SRL1 (located in cellular bud tip) [direct assay: PMID 13679573]
- SRL1 (located in cytoplasm) [high throughput direct assay: PMID 14562095]
- SRL1 (located in fungal-type cell wall) [direct assay: PMID 11935221]
- SRL1 (located in fungal-type vacuole) [high throughput direct assay: PMID 14562095]